MNXR143807: RXN-11350.c

Reaction: a nascent peptidoglycan dimer (E. faeciums) (MNXM10535) + di-trans,octa-cis-undecaprenyl diphosphate (MNXM1364683) + H(+) (MNXM1) = 2 Und-PP-[beta-D-GlcNAc-(1->4)]-MurNAc-L-Ala-gamma-D-iGln-(6-N-beta-D-Asn)-L-Lys-D-Ala-D-Ala (MNXM12374)
Mass and charge balanced.
Compounds:
- a nascent peptidoglycan dimer (E. faeciums) (MNXM10535; metacycM:CPD-12310), C141H232N22O47P2, charge -2, SMILES CC(=O)N[C@H]1[C@H](O[C@H]2[C@H](O[C@H](C)C(=O)NC(C)C(=O)N[C@H](CCC(=O)N[C@@H](CCCCNC(=O)C[C@@H]([NH3+])C(=O)[O-])C(=O)N[C@H](C)C(=O)N[C@H](C)C(N)=O)C(N)=O)[C@@H](NC(C)=O)[C@@H](OP(=O)([O-])OP(=O)([O-])OC/C=C(/C)CC/C=C(/C)CC/C=C(/C)CC/C=C(/C)CC/C=C(/C)CC/C=C(/C)CC/C=C(/C)CC/C=C(/C)CC/C=C(\C)CC/C=C(\C)CCC=C(C)C)O[C@@H]2CO)O[C@H](CO)[C@@H](O[C@@H]2O[C@H](CO)[C@@H](O[C@@H]3O[C@H](CO)[C@@H](O)[C@H](O)[C@H]3NC(C)=O)[C@H](O[C@H](C)C(=O)N[C@@H](C)C(=O)N[C@H](CCC(=O)N[C@@H](CCCCNC(=O)C[C@@H]([NH3+])C(=O)[O-])C(=O)N[C@H](C)C(=O)N[C@H](C)C(N)=O)C(N)=O)[C@H]2NC(C)=O)[C@@H]1O
- di-trans,octa-cis-undecaprenyl diphosphate (MNXM1364683; chebi:58405), C55H89O7P2, charge -3, SMILES CC(C)=CCC/C(C)=C/CC/C(C)=C/CC/C(C)=C\CC/C(C)=C\CC/C(C)=C\CC/C(C)=C\CC/C(C)=C\CC/C(C)=C\CC/C(C)=C\CC/C(C)=C\COP(=O)([O-])OP(=O)([O-])[O-]
- H(+) (MNXM1; mnx:PROTON), H, charge 1, SMILES [H+]
- Und-PP-[beta-D-GlcNAc-(1->4)]-MurNAc-L-Ala-gamma-D-iGln-(6-N-beta-D-Asn)-L-Lys-D-Ala-D-Ala (MNXM12374; metacycM:CPD-12295), C98H161N11O27P2, charge -2, SMILES CC(=O)N[C@H]1[C@H](O[C@H]2[C@H](O[C@H](C)C(=O)N[C@@H](C)C(=O)N[C@H](CCC(=O)N[C@@H](CCCCNC(=O)C[C@@H]([NH3+])C(N)=O)C(=O)N[C@H](C)C(=O)N[C@H](C)C(=O)[O-])C(N)=O)[C@@H](NC(C)=O)[C@@H](OP(=O)([O-])OP(=O)([O-])OC/C=C(/C)CC/C=C(/C)CC/C=C(/C)CC/C=C(/C)CC/C=C(/C)CC/C=C(/C)CC/C=C(/C)CC/C=C(/C)CC/C=C(\C)CC/C=C(\C)CCC=C(C)C)O[C@@H]2CO)O[C@H](CO)[C@@H](O)[C@@H]1O
EC numbers: 2.4.1.129 (Transferred entry: 2.4.99.28)

The same reaction in each source database:
- MetaCyc RXN-11350: 2 Und-PP-[beta-D-GlcNAc-(1->4)]-MurNAc-L-Ala-gamma-D-iGln-(6-N-beta-D-Asn)-L-Lys-D-Ala-D-Ala => H+ + a nascent peptidoglycan dimer (E. faeciums) + di-trans,octa-cis-undecaprenyl diphosphate
- ModelSEED rxn21662 (RXN-11350.c): 2 N-acetylmuramoyl-L-alanyl-D-isoglutaminyl-N-(beta-D-asparaginyl)-L-lysyl-D-alanyl-D-alanine-diphosphoundecaprenyl-N-acetylglucosamine = Bactoprenyl diphosphate + a peptidoglycan dimer (E. faeciums)
